Reaction: gamma-L-glutamyl-glycylglycine (MNXM164789) + L-cysteinylglycine (MNXM683) = glutathione (MNXM490899) + glycylglycine (MNXM727715)
Mass and charge balanced.
Compounds:
- gamma-L-glutamyl-glycylglycine (MNXM164789; metacycM:CPD-19395), C9H14N3O6, charge -1, SMILES [NH3+][C@@H](CCC(=O)NCC(=O)NCC(=O)[O-])C(=O)[O-]
- L-cysteinylglycine (MNXM683; chebi:61694), C5H10N2O3S, charge 0, SMILES [NH3+][C@@H](CS)C(=O)NCC(=O)[O-]
- glutathione (MNXM490899; chebi:57925), C10H16N3O6S, charge -1, SMILES [NH3+][C@@H](CCC(=O)N[C@@H](CS)C(=O)NCC(=O)[O-])C(=O)[O-]
- glycylglycine (MNXM727715; chebi:356445), C4H8N2O3, charge 0, SMILES [NH3+]CC(=O)NCC(=O)[O-]

The same reaction in each source database:
- MetaCyc: glutathione + glycyl-glycine => gamma-L-glutamyl-glycylglycine + L-cysteinylglycine
- ModelSEED: GSH + Glycylglycine = Cys-Gly + gamma-L-Glu-Gly-Gly

Names: gamma-glutamyltransferase
EC numbers: 2.3.2.2 (gamma-glutamyltransferase)
Source identifiers: MetaCyc RXN-18092, ModelSEED rxn47389
MetaNetX MNXR121401
